pdgfrb (ZFIN:ZDB-GENE-030805-2)
GO-CAM causal activity model. Organism: Danio rerio.

Annotated activities:
- pdgfrb acts causally upstream of or within embryonic neurocranium morphogenesis [genetic interaction: PMID 26971580]
- pdgfrb acts causally upstream of or within angiogenesis [mutant phenotype: PMID 20593033]
- pdgfrb acts causally upstream of or within neural crest cell migration [genetic interaction: PMID 28394883]
- pdgfrb acts causally upstream of or within hematopoietic stem cell differentiation [genetic interaction: PMID 27751871]
- pdgfrb acts causally upstream of or within cerebellum vasculature development [genetic interaction: PMID 25250569]
- pdgfrb acts causally upstream of or within blood vessel morphogenesis [mutant phenotype: PMID 20593033]